Complex: PLC-gamma-1-Lab-Blnk complex, BCR stimulated
Organism: Mus musculus
Source: CORUM 5.0

Subunits:
1. Blnk
2. Lat2
3. Plcg1